fructan biosynthesis (MetaCyc pathway)

8 reactions in ModelSEED biochemistry, ordered through shared intermediates.

1. 2 Sucrose <=> D-Glucose + 1F-beta-D-Fructosylsucrose
  sucrose:sucrose 1'-beta-D-fructosyltransferase, rxn00012; EC 2.4.1.99
2. 2 1F-beta-D-Fructosylsucrose <=> Sucrose + Inulin
  RXN-1801.c, rxn23732; EC 2.4.1.100
3. 2 Sucrose <=> beta-D-Glucose + 1F-beta-D-Fructosylsucrose
  sucrose:sucrose 1'-beta-D-fructosyltransferase, rxn15003; EC 2.4.1.99
4. 1F-beta-D-Fructosylsucrose <=> 6G-kestotriose
  RXN-1802.c, rxn23734; EC 2.4.1.-; dG'0 0.0 +/- 0.0 kcal/mol (eQuilibrator)
5. 2 Sucrose <=> beta-D-Glucose + Levan n
  RXN-1803.c, rxn23736; EC 2.4.1.10
6. Sucrose + 1F-beta-D-Fructosylsucrose <=> beta-D-Glucose + 1,6-kestotetraose
  RXN-1804.c, rxn23739; EC 2.4.1.10
7. Sucrose + 1F-beta-D-Fructosylsucrose <=> D-Glucose + 1,6-kestotetraose
  unnamed reaction, rxn47450; dG'0 -1.1 +/- 0.6 kcal/mol (eQuilibrator)
8. 2 Sucrose <=> D-Glucose + Levan n
  unnamed reaction, rxn41063; EC 2.4.1.10

Classes: Polysaccharide Biosynthesis; Glycan Biosynthesis; Glycan Pathways; Carbohydrate Biosynthesis